Organism: Bacillus subtilis 168
Source: SubtiWiki functional category

Genes and their functions:
- ssrA (BSU_misc_RNA_55): trans-translation

The category is: tmRNA

Parent categories: Groups of genes > NcRNA
